# High-throughput cluster 231
Organism: Saccharomyces cerevisiae S288C
Source: YHTP2008, clusters from affinity purification and mass spectrometry

Subunits:
EFT1
EFT2
FBA1
TIF1
TIF2

Related known complex: eukaryotic translation initiation factor 4F complex